Curated chemical-gene interactions, Comparative Toxicogenomics Database
Organism: Rattus norvegicus

The compound analog results in decreased activity of protein:
- Clcnka, Clcnkb (PMID 15167890)

The compound affects the expression of protein:
- Slc1a2 (PMID 16019039)

Compound: 2-Methyl-4-chlorophenoxyacetic Acid (MeSH D008456)
